MNXR114800: 3-vinylbacteriochlorophyllide-d 3(1)-hydro-lyase

Reaction: 3-Vinyl bacteriochlorophyllide d + H2O = Bacteriochlorophyllide d
Mass and charge balanced.
Compounds:
- 3-Vinyl bacteriochlorophyllide d (MNXM731209; keggC:C21426), C30H24MgN4O3*2, charge 0, SMILES [*]C1=C(C)/C2=C/C3=C(C=C)C(C)=C4/C=C5\N=C(C6=C7C(=C([*])/C(=C/C1=N2)N7[Mg]N43)C(=O)C6)[C@@H](CCC(=O)O)[C@@H]5C
- H2O (WATER; mnx:WATER), H2O, charge 0, SMILES [H]O[H]
- Bacteriochlorophyllide d (MNXM740729; keggC:C18160), C30H26MgN4O4*2, charge 0, SMILES [*]C1=C(C)/C2=C/C3=C(C(C)O)C(C)=C4/C=C5\N=C(C6=C7C(=C([*])/C(=C/C1=N2)N7[Mg]N43)C(=O)C6)[C@@H](CCC(=O)O)[C@@H]5C
EC numbers: 4.2.1.169 (3-vinylbacteriochlorophyllide d 3(1)-hydratase)

The same reaction in each source database:
- KEGG R11506 (3-vinylbacteriochlorophyllide-d 3(1)-hydro-lyase): Bacteriochlorophyllide d <=> 3-Vinyl bacteriochlorophyllide d + H2O
